L-isoleucine biosynthesis: steps and enzymes across species

Class: Amino-acid biosynthesis. Curated in 748 organisms.

Sub-pathway: 2-oxobutanoate from L-threonine
Members:
- 2-iminobutanoate/2-iminopropanoate deaminase (EC 3.5.99.10), 6 proteins: 2-iminobutanoate + H2O = 2-oxobutanoate + NH4(+); 2-iminopropanoate + H2O = pyruvate + NH4(+)
- Reactive Intermediate Deaminase A, chloroplastic (EC 3.5.99.10), 1 protein: 2-iminobutanoate + H2O = 2-oxobutanoate + NH4(+); 2-iminopropanoate + H2O = pyruvate + NH4(+)
Step 1 of 1:
- L-threonine dehydratase biosynthetic IlvA (EC 4.3.1.19), 25 proteins: L-threonine = 2-oxobutanoate + NH4(+)
- Threonine dehydratase, mitochondrial (EC 4.3.1.19), 3 proteins: L-threonine = 2-oxobutanoate + NH4(+)
- Threonine dehydratase biosynthetic, chloroplastic (EC 4.3.1.19), 3 proteins: L-threonine = 2-oxobutanoate + NH4(+)
- L-threonine ammonia-lyase (EC 4.3.1.19, 4.3.1.17), 2 proteins: L-threonine = 2-oxobutanoate + NH4(+); L-serine = pyruvate + NH4(+)
- L-Threonine dehydratase biosynthetic IlvA (EC 4.3.1.19), 1 protein: L-threonine = 2-oxobutanoate + NH4(+)
- Putative threonine dehydratase (EC 4.3.1.19), 1 protein: L-threonine = 2-oxobutanoate + NH4(+)
- Threonine dehydratase 1 biosynthetic, chloroplastic (EC 4.3.1.19), 1 protein: L-threonine = 2-oxobutanoate + NH4(+)
- Threonine dehydratase 2 biosynthetic, chloroplastic (EC 4.3.1.17, 4.3.1.19), 1 protein: L-threonine = 2-oxobutanoate + NH4(+); L-serine = pyruvate + NH4(+)
- Threonine dehydratase (EC 4.3.1.19), 1 protein: L-threonine = 2-oxobutanoate + NH4(+)

Sub-pathway: 2-oxobutanoate from pyruvate
Step 1 of 3:
- Putative (R)-citramalate synthase CimA (EC 2.3.3.21), 7 proteins: pyruvate + acetyl-CoA + H2O = (3R)-citramalate + CoA + H(+)
- (R)-citramalate synthase (EC 2.3.3.21), 6 proteins: pyruvate + acetyl-CoA + H2O = (3R)-citramalate + CoA + H(+)
- (R)-citramalate synthase CimA (EC 2.3.3.21), 2 proteins: pyruvate + acetyl-CoA + H2O = (3R)-citramalate + CoA + H(+)
Step 2 of 3:
- Isopropylmalate/citramalate isomerase large subunit (EC 4.2.1.33, 4.2.1.35, 4.2.1.31), 1 protein: (2R,3S)-3-isopropylmalate = (2S)-2-isopropylmalate; (3R)-citramalate = 2-methylmaleate + H2O; 2-methylmaleate + H2O = (2R,3S)-3-methylmalate; (R)-malate = maleate + H2O
- Isopropylmalate/citramalate isomerase small subunit (EC 4.2.1.33, 4.2.1.35, 4.2.1.31), 1 protein: (2R,3S)-3-isopropylmalate = (2S)-2-isopropylmalate; (3R)-citramalate = 2-methylmaleate + H2O; 2-methylmaleate + H2O = (2R,3S)-3-methylmalate; (R)-malate = maleate + H2O
Step 3 of 3:
- 3-isopropylmalate/3-methylmalate dehydrogenase (EC 1.1.1.85, 1.1.1.n5, 1.1.1.83), 1 protein: (2R,3S)-3-isopropylmalate + NAD(+) = 4-methyl-2-oxopentanoate + CO2 + NADH; (2R,3S)-3-methylmalate + NAD(+) = 2-oxobutanoate + CO2 + NADH; (R)-malate + NAD(+) = pyruvate + CO2 + NADH

Sub-pathway: L-isoleucine from 2-oxobutanoate
Step 1 of 4:
- Acetolactate synthase small subunit (EC 2.2.1.6), 17 proteins: 2 pyruvate + H(+) = (2S)-2-acetolactate + CO2
- Acetolactate synthase large subunit (EC 2.2.1.6), 14 proteins: 2 pyruvate + H(+) = (2S)-2-acetolactate + CO2
- Acetolactate synthase 1, chloroplastic (EC 2.2.1.6), 4 proteins: 2 pyruvate + H(+) = (2S)-2-acetolactate + CO2
- Acetolactate synthase (EC 2.2.1.6), 4 proteins: 2 pyruvate + H(+) = (2S)-2-acetolactate + CO2
- Acetolactate synthase catalytic subunit, mitochondrial (EC 2.2.1.6), 3 proteins: 2 pyruvate + H(+) = (2S)-2-acetolactate + CO2; 2-oxobutanoate + pyruvate + H(+) = (S)-2-ethyl-2-hydroxy-3-oxobutanoate + CO2
- Probable acetolactate synthase small subunit (EC 2.2.1.6), 3 proteins: 2 pyruvate + H(+) = (2S)-2-acetolactate + CO2
- Acetolactate synthase, mitochondrial (EC 2.2.1.6), 3 proteins: 2 pyruvate + H(+) = (2S)-2-acetolactate + CO2
- Acetolactate synthase isozyme 2 small subunit (EC 2.2.1.6), 3 proteins: 2 pyruvate + H(+) = (2S)-2-acetolactate + CO2
- Acetolactate synthase isozyme 1 small subunit (EC 2.2.1.6), 3 proteins: 2 pyruvate + H(+) = (2S)-2-acetolactate + CO2
- Acetolactate synthase 2, chloroplastic (EC 2.2.1.6), 3 proteins: 2 pyruvate + H(+) = (2S)-2-acetolactate + CO2
- Acetolactate synthase small subunit, mitochondrial, 2 proteins
- Acetolactate synthase small subunit 1, chloroplastic, 2 proteins
- Probable acetolactate synthase large subunit (EC 2.2.1.6), 2 proteins: 2 pyruvate + H(+) = (2S)-2-acetolactate + CO2
- Acetolactate synthase isozyme 3 small subunit (EC 2.2.1.6), 2 proteins: 2 pyruvate + H(+) = (2S)-2-acetolactate + CO2
- Acetolactate synthase isozyme 3 large subunit (EC 2.2.1.6), 2 proteins: 2 pyruvate + H(+) = (2S)-2-acetolactate + CO2
- Acetolactate synthase large subunit IlvB1 (EC 2.2.1.6), 2 proteins: 2 pyruvate + H(+) = (2S)-2-acetolactate + CO2
- Acetolactate synthase large subunit IlvG (EC 2.2.1.6), 2 proteins: 2 pyruvate + H(+) = (2S)-2-acetolactate + CO2
- Putative acetolactate synthase small subunit (EC 2.2.1.6), 2 proteins: 2 pyruvate + H(+) = (2S)-2-acetolactate + CO2
- Acetolactate synthase small subunit 2, chloroplastic, 1 protein
- Acetolactate synthase, chloroplastic (EC 2.2.1.6), 1 protein: 2 pyruvate + H(+) = (2S)-2-acetolactate + CO2
- Probable acetolactate synthase small subunit, 1 protein
- Probable acetolactate synthase 2, chloroplastic (EC 2.2.1.6), 1 protein: 2 pyruvate + H(+) = (2S)-2-acetolactate + CO2
- Acetolactate synthase isozyme 1 large subunit (EC 2.2.1.6), 1 protein: 2 pyruvate + H(+) = (2S)-2-acetolactate + CO2
- Putative acetolactate synthase isozyme 2 large subunit, 1 protein
- Acetolactate synthase isozyme 2 large subunit (EC 2.2.1.6), 1 protein: 2 pyruvate + H(+) = (2S)-2-acetolactate + CO2
- Probable acetolactate synthase (EC 2.2.1.6), 1 protein: 2 pyruvate + H(+) = (2S)-2-acetolactate + CO2
- Putative acetolactate synthase large subunit IlvB2 (EC 2.2.1.6), 1 protein: 2 pyruvate + H(+) = (2S)-2-acetolactate + CO2
- Putative acetolactate synthase large subunit IlvX (EC 2.2.1.6), 1 protein: 2 pyruvate + H(+) = (2S)-2-acetolactate + CO2
- Acetolactate synthase 3, chloroplastic (EC 2.2.1.6), 1 protein: 2 pyruvate + H(+) = (2S)-2-acetolactate + CO2
Step 2 of 4:
- Ketol-acid reductoisomerase (NADP(+)) (EC 1.1.1.86), 618 proteins: (2R)-2,3-dihydroxy-3-methylbutanoate + NADP(+) = (2S)-2-acetolactate + NADPH + H(+); (2R,3R)-2,3-dihydroxy-3-methylpentanoate + NADP(+) = (S)-2-ethyl-2-hydroxy-3-oxobutanoate + NADPH + H(+)
- Ketol-acid reductoisomerase (NADP(+)) 1 (EC 1.1.1.86), 7 proteins: (2R)-2,3-dihydroxy-3-methylbutanoate + NADP(+) = (2S)-2-acetolactate + NADPH + H(+); (2R,3R)-2,3-dihydroxy-3-methylpentanoate + NADP(+) = (S)-2-ethyl-2-hydroxy-3-oxobutanoate + NADPH + H(+)
- Ketol-acid reductoisomerase (NADP(+)) 2 (EC 1.1.1.86), 7 proteins: (2R)-2,3-dihydroxy-3-methylbutanoate + NADP(+) = (2S)-2-acetolactate + NADPH + H(+); (2R,3R)-2,3-dihydroxy-3-methylpentanoate + NADP(+) = (S)-2-ethyl-2-hydroxy-3-oxobutanoate + NADPH + H(+)
- Ketol-acid reductoisomerase, chloroplastic (EC 1.1.1.86), 5 proteins: (2R)-2,3-dihydroxy-3-methylbutanoate + NADP(+) = (2S)-2-acetolactate + NADPH + H(+); (2R,3R)-2,3-dihydroxy-3-methylpentanoate + NADP(+) = (S)-2-ethyl-2-hydroxy-3-oxobutanoate + NADPH + H(+)
- Ketol-acid reductoisomerase (NAD(P)(+)) (EC 1.1.1.383), 5 proteins: (2R)-2,3-dihydroxy-3-methylbutanoate + NAD(+) = (2S)-2-acetolactate + NADH + H(+); (2R)-2,3-dihydroxy-3-methylbutanoate + NADP(+) = (2S)-2-acetolactate + NADPH + H(+)
- Ketol-acid reductoisomerase (NAD(+)) (EC 1.1.1.382), 3 proteins: (2R)-2,3-dihydroxy-3-methylbutanoate + NAD(+) = (2S)-2-acetolactate + NADH + H(+)
- Ketol-acid reductoisomerase, mitochondrial (EC 1.1.1.86), 2 proteins: (2R)-2,3-dihydroxy-3-methylbutanoate + NADP(+) = (2S)-2-acetolactate + NADPH + H(+); (2R,3R)-2,3-dihydroxy-3-methylpentanoate + NADP(+) = (S)-2-ethyl-2-hydroxy-3-oxobutanoate + NADPH + H(+)
- Probable ketol-acid reductoisomerase, mitochondrial (EC 1.1.1.86), 1 protein: (2R)-2,3-dihydroxy-3-methylbutanoate + NADP(+) = (2S)-2-acetolactate + NADPH + H(+); (2R,3R)-2,3-dihydroxy-3-methylpentanoate + NADP(+) = (S)-2-ethyl-2-hydroxy-3-oxobutanoate + NADPH + H(+)
- Putative ketol-acid reductoisomerase 2 (EC 1.1.1.86), 1 protein: (2R)-2,3-dihydroxy-3-methylbutanoate + NADP(+) = (2S)-2-acetolactate + NADPH + H(+); (2R,3R)-2,3-dihydroxy-3-methylpentanoate + NADP(+) = (S)-2-ethyl-2-hydroxy-3-oxobutanoate + NADPH + H(+)
- Putative ketol-acid reductoisomerase 3 (EC 1.1.1.86), 1 protein: (2R)-2,3-dihydroxy-3-methylbutanoate + NADP(+) = (2S)-2-acetolactate + NADPH + H(+); (2R,3R)-2,3-dihydroxy-3-methylpentanoate + NADP(+) = (S)-2-ethyl-2-hydroxy-3-oxobutanoate + NADPH + H(+)
Step 3 of 4:
- Dihydroxy-acid dehydratase (EC 4.2.1.9), 546 proteins: (2R)-2,3-dihydroxy-3-methylbutanoate = 3-methyl-2-oxobutanoate + H2O; (2R,3R)-2,3-dihydroxy-3-methylpentanoate = (S)-3-methyl-2-oxopentanoate + H2O
- Dihydroxy-acid dehydratase 1 (EC 4.2.1.9), 14 proteins: (2R)-2,3-dihydroxy-3-methylbutanoate = 3-methyl-2-oxobutanoate + H2O; (2R,3R)-2,3-dihydroxy-3-methylpentanoate = (S)-3-methyl-2-oxopentanoate + H2O
- Dihydroxy-acid dehydratase 2 (EC 4.2.1.9), 14 proteins: (2R)-2,3-dihydroxy-3-methylbutanoate = 3-methyl-2-oxobutanoate + H2O; (2R,3R)-2,3-dihydroxy-3-methylpentanoate = (S)-3-methyl-2-oxopentanoate + H2O
- Dihydroxy-acid dehydratase 3 (EC 4.2.1.9), 4 proteins: (2R)-2,3-dihydroxy-3-methylbutanoate = 3-methyl-2-oxobutanoate + H2O; (2R,3R)-2,3-dihydroxy-3-methylpentanoate = (S)-3-methyl-2-oxopentanoate + H2O
- Dihydroxy-acid dehydratase, mitochondrial (EC 4.2.1.9), 2 proteins: (2R)-2,3-dihydroxy-3-methylbutanoate = 3-methyl-2-oxobutanoate + H2O; (2R,3R)-2,3-dihydroxy-3-methylpentanoate = (S)-3-methyl-2-oxopentanoate + H2O
- Dihydroxy-acid dehydratase astD, mitochondrial (EC 4.2.1.9), 1 protein: (2R)-2,3-dihydroxy-3-methylbutanoate = 3-methyl-2-oxobutanoate + H2O; (2R,3R)-2,3-dihydroxy-3-methylpentanoate = (S)-3-methyl-2-oxopentanoate + H2O
- Dihydroxy-acid dehydratase, chloroplastic (EC 4.2.1.9), 1 protein: (2R)-2,3-dihydroxy-3-methylbutanoate = 3-methyl-2-oxobutanoate + H2O; (2R,3R)-2,3-dihydroxy-3-methylpentanoate = (S)-3-methyl-2-oxopentanoate + H2O
- Dihydroxy-acid dehydratase ilvC, mitochondrial (EC 4.2.1.9), 1 protein: (2R)-2,3-dihydroxy-3-methylbutanoate = 3-methyl-2-oxobutanoate + H2O; (2R,3R)-2,3-dihydroxy-3-methylpentanoate = (S)-3-methyl-2-oxopentanoate + H2O
- Dihydroxy-acid dehydratase pbrD, mitochondrial (EC 4.2.1.9), 1 protein: (2R)-2,3-dihydroxy-3-methylbutanoate = 3-methyl-2-oxobutanoate + H2O; (2R,3R)-2,3-dihydroxy-3-methylpentanoate = (S)-3-methyl-2-oxopentanoate + H2O
Step 4 of 4:
- Probable branched-chain-amino-acid aminotransferase (EC 2.6.1.42), 18 proteins: L-leucine + 2-oxoglutarate = 4-methyl-2-oxopentanoate + L-glutamate; L-isoleucine + 2-oxoglutarate = (S)-3-methyl-2-oxopentanoate + L-glutamate; L-valine + 2-oxoglutarate = 3-methyl-2-oxobutanoate + L-glutamate
- Branched-chain-amino-acid aminotransferase (EC 2.6.1.42), 12 proteins: L-leucine + 2-oxoglutarate = 4-methyl-2-oxopentanoate + L-glutamate; L-isoleucine + 2-oxoglutarate = (S)-3-methyl-2-oxopentanoate + L-glutamate; L-valine + 2-oxoglutarate = 3-methyl-2-oxobutanoate + L-glutamate
- Putative branched-chain-amino-acid aminotransferase (EC 2.6.1.42), 3 proteins: L-leucine + 2-oxoglutarate = 4-methyl-2-oxopentanoate + L-glutamate; L-isoleucine + 2-oxoglutarate = (S)-3-methyl-2-oxopentanoate + L-glutamate; L-valine + 2-oxoglutarate = 3-methyl-2-oxobutanoate + L-glutamate
- Branched-chain-amino-acid aminotransferase, mitochondrial (EC 2.6.1.42), 1 protein: L-leucine + 2-oxoglutarate = 4-methyl-2-oxopentanoate + L-glutamate; L-isoleucine + 2-oxoglutarate = (S)-3-methyl-2-oxopentanoate + L-glutamate; L-valine + 2-oxoglutarate = 3-methyl-2-oxobutanoate + L-glutamate; a 2-oxocarboxylate + L-methionine = 4-methylsulfanyl-2-oxobutanoate + an L-alpha-amino acid
- Branched-chain-amino-acid aminotransferase, cytosolic (EC 2.6.1.42), 1 protein: L-leucine + 2-oxoglutarate = 4-methyl-2-oxopentanoate + L-glutamate; L-isoleucine + 2-oxoglutarate = (S)-3-methyl-2-oxopentanoate + L-glutamate; L-valine + 2-oxoglutarate = 3-methyl-2-oxobutanoate + L-glutamate; a 2-oxocarboxylate + L-methionine = 4-methylsulfanyl-2-oxobutanoate + an L-alpha-amino acid
- Branched-chain amino acid aminotransferase 1, mitochondrial (EC 2.6.1.42), 1 protein: L-isoleucine + 2-oxoglutarate = (S)-3-methyl-2-oxopentanoate + L-glutamate; L-leucine + 2-oxoglutarate = 4-methyl-2-oxopentanoate + L-glutamate; L-valine + 2-oxoglutarate = 3-methyl-2-oxobutanoate + L-glutamate
- Branched-chain amino acid aminotransferase 2, chloroplastic (EC 2.6.1.42), 1 protein: L-isoleucine + 2-oxoglutarate = (S)-3-methyl-2-oxopentanoate + L-glutamate; L-leucine + 2-oxoglutarate = 4-methyl-2-oxopentanoate + L-glutamate; L-valine + 2-oxoglutarate = 3-methyl-2-oxobutanoate + L-glutamate
- Branched-chain-amino-acid aminotransferase 2, chloroplastic (EC 2.6.1.42), 1 protein: L-leucine + 2-oxoglutarate = 4-methyl-2-oxopentanoate + L-glutamate; L-isoleucine + 2-oxoglutarate = (S)-3-methyl-2-oxopentanoate + L-glutamate; L-valine + 2-oxoglutarate = 3-methyl-2-oxobutanoate + L-glutamate
- Branched-chain-amino-acid aminotransferase 3, chloroplastic (EC 2.6.1.42, 2.6.1.88), 1 protein: L-leucine + 2-oxoglutarate = 4-methyl-2-oxopentanoate + L-glutamate; L-isoleucine + 2-oxoglutarate = (S)-3-methyl-2-oxopentanoate + L-glutamate; L-valine + 2-oxoglutarate = 3-methyl-2-oxobutanoate + L-glutamate; a 2-oxocarboxylate + L-methionine = 4-methylsulfanyl-2-oxobutanoate + an L-alpha-amino acid
- Branched-chain-amino-acid aminotransferase 5, chloroplastic (EC 2.6.1.42), 1 protein: L-leucine + 2-oxoglutarate = 4-methyl-2-oxopentanoate + L-glutamate; L-isoleucine + 2-oxoglutarate = (S)-3-methyl-2-oxopentanoate + L-glutamate; L-valine + 2-oxoglutarate = 3-methyl-2-oxobutanoate + L-glutamate
- Branched-chain-amino-acid aminotransferase 6 (EC 2.6.1.42), 1 protein: L-leucine + 2-oxoglutarate = 4-methyl-2-oxopentanoate + L-glutamate; L-isoleucine + 2-oxoglutarate = (S)-3-methyl-2-oxopentanoate + L-glutamate; L-valine + 2-oxoglutarate = 3-methyl-2-oxobutanoate + L-glutamate
- Branched-chain-amino-acid transaminase 1 (EC 2.6.1.42), 1 protein: L-leucine + 2-oxoglutarate = 4-methyl-2-oxopentanoate + L-glutamate; L-isoleucine + 2-oxoglutarate = (S)-3-methyl-2-oxopentanoate + L-glutamate; L-valine + 2-oxoglutarate = 3-methyl-2-oxobutanoate + L-glutamate
- Branched-chain-amino-acid aminotransferase 2 (EC 2.6.1.42), 1 protein: L-leucine + 2-oxoglutarate = 4-methyl-2-oxopentanoate + L-glutamate; L-isoleucine + 2-oxoglutarate = (S)-3-methyl-2-oxopentanoate + L-glutamate; L-valine + 2-oxoglutarate = 3-methyl-2-oxobutanoate + L-glutamate
